Pathway figure: Molecular and cellular mechanisms of immunogenic cell death
Paper: Consensus guidelines for the detection of immunogenic cell death. Oliver Kepp, et al. Oncoimmunology. 2014;3(9):e955691. PMC4292729, F1
Candidate Homo sapiens genes, from OCR of the figure and alias matching: APCS, IL1B, IFNG

Caption: Molecular and cellular mechanisms of immunogenic cell death. Cancer cells succumb to specific stimuli (e.g., anthracyclines, oxaliplatin, some forms of radiation therapy, photodynamic therapy) while emitting a spatiotemporally ordered combination of damage-associated molecular patterns (DAMPs). These signals include (but are not limited to) the pre-apoptotic exposure of the endoplasmic reticulum chaperone calreticulin (CALR) on the surface of dying cells, the secretion of ATP during the blebbing phase of apoptosis, and the release of the nuclear protein high mobility group box 1 (HMGB1) upon plasma membrane permeabilization. Upon binding to specific receptors, immunogenic cell death (ICD)-associated DAMPs promote the recruitment of antigen-presenting cells (APCs) and stimulate their ability to take up particulate material and cross-present dead cell-associated antigens to CD8+ cytotoxic T lymphocytes (CTLs) while secreting interleukin (IL)-1β. The consequent adaptive immune response also involves γδ T lymphocytes that produce IL-17. Both γδ T cells and αβ CTLs mediate direct antineoplastic effects by secreting interferon γ (IFNγ) and via the granzyme-perforin pathway. In addition, some CTLs acquire a memory phenotype, underlying the establishment of long-term immunological protection.
